Biotransformation rule bt0393: Thioamide S-oxide derivative -> Thioamide S,S-dioxide derivative (EAWAG-BBD)

Aerobic Likelihood: Unlikely
EAWAG-BBD Reaction(s):
- Thioacetamide S-oxide (C\C(N)=[S+]\[O-]) + O2 + 2H+ + 2e- => Thioacetamide S,S-dioxide (CC(=N)S([O-])=O) + H2O; catalysed by thioacetamide S-oxide S-oxygenase (EC 1.14.-.-); reference: Dodge AG, Richman JE, Johnson G, Wackett LP. Appl Environ Microbiol (2006) 72(12): 7468-76.
Enzymes whose known reactions match this rule in silico (enviLink): thioacetamide S-oxide S-oxygenase (EC 1.14.-.-); ethionamide monooxygenase (EC 1.14.13.-).